Transient Spt4-Spt5 complex as an upstream regulator of non-coding RNAs during development
The transient Spt4-Spt5 complex as an upstream regulator of non-coding RNAs during development. Dawid Owsian, et al. Nucleic Acids Res. 2022 Mar 21;50(5):2603-2620. PMC8934623, F9

Role of the Spt4-Spt5m complex in the non-coding RNA pathway regulating DNA elimination. In cells depleted for Spt4 or Spt5m the remaining partner of the Spt4-Spt5m complex is not able to enter the germline nucleus. The Spt4-Spt5m complex most likely takes part in the synthesis of scnRNA precursors that can be detected as dsRNA and are processed into scnRNA. The Ptiwi01/09 proteins are loaded with scnRNA most probably in the MIC and are transferred to the maternal MAC where scnRNAs are compared with maternal transcripts representing the entire somatic genome. Silencing of SPT4 or SPT5m causes dsRNA levels to drop below detection and leads to lower amounts of scnRNAs. It also blocks the transfer of the Ptiwi09 protein from the MIC into the maternal MAC, presumably due to the lack of scnRNA cargo.

Possible Homo sapiens genes, matched automatically to the figure's text: ERVW-4, SUPT4H1, HMCES, CMC2, C5, C6, C7, C8A, C8B, C8G, C9, ATOH7
